Systems biology by the rules: hybrid intelligent systems for pathway modeling and discovery
Systems biology by the rules: hybrid intelligent systems for pathway modeling and discovery. William J Bosl. BMC Syst Biol. 2007;1:13-13. PMC1839891, F1

a. A schematic diagram of hedgehog regulation of tumor growth in the cerebellum is shown. These proteins are key components of the hedgehog signaling pathway, though many intermediate enzymes may mediate some steps. The "transforming event" is hypothesized to be required for tumor growth, but details about its function are completely lacking [61]. Tumor growth is a macroscopically defined process that is connected to molecular dynamics using rules. b. The rules for this model are given in linguistic form, much as they might be described in journal articles that discuss this pathway.

Candidate Homo sapiens genes, from OCR of the figure and alias matching: GLI1, SMO, GLI2
Candidate Mus musculus genes, from OCR of the figure and alias matching: Shh, Gli1, 106821731, Smo, Gli2
